Automatic matches of the figure's words to Homo sapiens gene names (unchecked): CBLN3, KHNYN, SDR39U1, SCEL, CTSS, KIZ, FOXO4, TPO

Caption: Sex-differential regulatory network. a Example of SNP–DMP–Gene groups. There are 12 SNP–DMP–Gene groups in this region on Chromosome 14: 24,895,387–24,912,111, involving two SNPs, five DMPs and three genes. The diagram shows the location of them while the cartoon diagram shows their relationship. The gray line represents meQTLs with FDR < 0.05. The blue lines represent negative correlation and red lines represent positive correlations. b Example of sex-differential PPI subnetworks. Every node represents a gene. The color of nodes represents differential methylation levels in corresponding promoters (Yellow: hypermethylated in the female; Blue: hypomethylated in female). The edges were built based on the protein-protein interaction in Pathway Common. The width of the edge is the estimation of effect sizes. Stars represent the candidate genes (Green: ASD candidate genes, Red: SCZ candidate genes, Purple: both ASD and SCZ candidate genes)
Paper: Sex-differential DNA methylation and associated regulation networks in human brain implicated in the sex-biased risks of psychiatric disorders. Yan Xia, et al. Mol Psychiatry. 2021;26(3):835-848. PMC6788945, F3
Pathway figure: Sex-differential regulatory network
